Organism: Methylorubrum populi (strain ATCC BAA-705 / NCIMB 13946 / BJ001) (Methylobacterium populi)

Sub-pathway: heme O from protoheme
Step 1 of 1: Protoheme IX farnesyltransferase, gene ctaB (Mpop_3457), UniProt B1ZKN8, EC 2.5.1.141
  heme b + (2E,6E)-farnesyl diphosphate + H2O = Fe(II)-heme o + diphosphate [RHEA:28070]
  Location: Cell inner membrane; Multi-pass membrane protein
  Function: Converts heme B (protoheme IX) to heme O by substitution of the vinyl group on carbon 2 of heme B porphyrin ring with a hydroxyethyl farnesyl side group.
  Evidence for the pathway: by sequence model

Pathway: heme O biosynthesis (porphyrin-containing compound metabolism) in Methylorubrum populi (strain ATCC BAA-705 / NCIMB 13946 / BJ001) (Methylobacterium populi).
